Causal activity model. Organism: Homo sapiens.

1. thrombin-activated receptor activity, enabled by F2R [direct assay: PMID 1672265]
   occurs in: plasma membrane [GO_REF:0000024]
   part of: thrombin-activated receptor signaling pathway (part of regulation of synaptic plasticity) [PMID 1672265]
   indirectly positively regulates (+) step 2 (BEST1 ligand-gated channel activity) [direct assay: PMID 1672265]
2. ligand-gated channel activity, enabled by BEST1 [sequence similarity: GO_REF:0000024]
   L-glutamate(1-) => L-glutamate(1-) (located in synaptic cleft) [GO_REF:0000024]
   occurs in: membrane microdomain (part of hippocampal astrocyte) [GO_REF:0000024]
   part of: glutamate secretion (part of regulation of synaptic plasticity) [GO_REF:0000024]
3. NMDA glutamate receptor activity, enabled by GRIN2A [sequence similarity: GO_REF:0000024]
   occurs in: postsynaptic membrane (part of hippocampal astrocyte) [GO_REF:0000024]
   part of: thrombin-activated receptor signaling pathway (part of regulation of synaptic plasticity) [GO_REF:0000024]
   small-molecule activator (+): L-glutamate(1-) (located in synaptic cleft)

Gene products: BEST1, F2R, GRIN2A

Model: astrocytic Best1-mediated glutamate on postsynaptic NMDARs upon PAR-1 activation (Human)
Previous data already showed that PARs activate phospholipase C (PLC), which converts membrane bound phosphatidyl inositol (4,5)-bisphosphate into inositol trisphosphate (InsP3) and diacylglycerol. InsP3 diffuses into the cytoplasm and triggers release of Ca2 from the endoplasmic reticulum by binding to InsP3 receptors (Wang et al., 2002b).